Dual roles of type 2 diabetes (T2D)-sourced mesenchymal stem cell-derived extracellular vesicles (MSC-EVs)
Mesenchymal stem cell-derived extracellular vesicles in the treatment of type 2 diabetes and its complications: current progress and future directions. Sha Zhang, et al. Stem Cell Res Ther. 2026;17(NA). PMC13154470, F6

Dual roles of type 2 diabetes (T2D)-sourced mesenchymal stem cell-derived extracellular vesicles (MSC-EVs). MSC-EVs isolated from T2D mice exhibit dual effects: they promote neural repair and wound healing by modulating pathways, such as miR-9 and Transforming growth factor (TGF)-β/Smad3; conversely, they may also negatively impact bone regeneration by regulating miR-140-3p

Text mining of the figure suggests these Homo sapiens genes: MICE, MSC, SMAD3
